MNXR101552: Methyglyoxylate synthase 2 (from g3p)

Reaction: glyceraldehyde 3-phosphate = 2 H(+) + methylglyoxal + phosphate
Mass and charge balanced.
Compounds:
- glyceraldehyde 3-phosphate (MNXM1372044; chebi:17138), C3H7O6P, charge 0, SMILES O=CC(O)COP(=O)(O)O
- H(+) (MNXM1; mnx:PROTON), H, charge 1, SMILES [H+]
- methylglyoxal (MNXM310; chebi:17158), C3H4O2, charge 0, SMILES CC(=O)C=O
- phosphate (MNXM9; chebi:43474), HO4P, charge -2, SMILES [H]OP(=O)([O-])[O-]

The same reaction in each source database:
- BiGG MGSA2 (Methyglyoxylate synthase 2 (from g3p)): Methylglyoxal + Phosphate = Glyceraldehyde 3-phosphate
- BiGG MGSA2c (Methyglyoxylate synthase 2(from g3p,apicoplast)): Phosphate + Methylglyoxal = Glyceraldehyde 3-phosphate
